Organism: Escherichia coli str. K-12 substr. MG1655
Source: CollecTF

Repressed targets (1):
- dps (b0812), DNA protection during starvation protein: site ATTAAGTATAGCACCGGCTATGTGTT at NC_000913.2:848177-848202, Beta-gal reporter assay, ChIP-chip, PMID 21239586

Regulon: MntR regulon
Regulator gene: P0A9F1, DNA-binding transcriptional dual regulator MntR
